Pathway figure: Orthoflavivirus infection and the mTOR signaling pathway
Paper: Orthoflavivirus infection and the mTOR signaling pathway. Yahui Zhang, et al. Front Microbiol. 2025;16(NA). PMC12014610, F2
Possible Homo sapiens genes, matched automatically to the figure's text: PRKAA1, PRKAA2, PRKAB1, PRKAB2, PRKAG1, PRKAG2, PRKAG3, AKT1, AKT2, AKT3, ULK1, MTOR, RPTOR, BECN1, TFEB, EIF4EBP1, RPS6KB1, MAP1LC3A

Caption: Orthoflavivirus replication cycle and mTOR signaling pathway
